Glutathione metabolism (pathway)

ModelSEED model template for archaea, version 6. Each reaction is followed by the functional roles that bring it into a model.

NADP + 2 GSH <=> NADPH + H+ + Oxidized glutathione (rxn00086; conditional)
  requires: Glutathione reductase (EC 1.8.1.7)
CoA + H+ + Oxidized glutathione <=> GSH + CoA-glutathione (rxn00824; conditional)
O2 + 2 GSH => H2O2 + Oxidized glutathione (rxn00090; conditional)
H2O + Oxidized glutathione + Pyrimidodiazepine <=> 2 GSH + 6-Pyruvoyltetrahydropterin (rxn02800; conditional)
  requires: trimethylamine dehydrogenase (EC 1.5.8.2)
NADP + Isocitrate <=> NADPH + CO2 + 2-Oxoglutarate (rxn00198; conditional)
H2O2 + 2 GSH => 2 H2O + Oxidized glutathione (rxn00205; conditional)
  requires: Glutathione peroxidase (EC 1.11.1.9) OR Glutathione peroxidase family protein
Oxidized glutathione + Protein dithiol <=> 2 GSH + Protein disulfide (rxn06527; conditional)
H2O + GSH <=> L-Glutamate + Cys-Gly (rxn00350; conditional)
  requires: Gamma-glutamyltranspeptidase (EC 2.3.2.2)
ATP + L-Glutamate + L-Cysteine => ADP + Phosphate + H+ + gamma-Glutamylcysteine (rxn00646; conditional)
  requires: Glutamate--cysteine ligase (EC 6.3.2.2) OR Glutathione biosynthesis bifunctional protein gshF (EC 6.3.2.2)(EC 6.3.2.3) OR Glutamate--cysteine ligase (EC 6.3.2.2), divergent, of Alpha- and Beta-proteobacteria type OR Glutamate--cysteine ligase archaeal (EC 6.3.2.2)
ATP + Glycine + gamma-Glutamylcysteine => ADP + Phosphate + GSH + H+ (rxn00351; conditional)
  requires: Glutathione biosynthesis bifunctional protein gshF (EC 6.3.2.2)(EC 6.3.2.3) OR Predicted alternative glutathione synthetase (EC 6.3.2.3) OR Glutathione synthetase (EC 6.3.2.3)
2 GSH + Cystine <=> Oxidized glutathione + 2 Cysteine (rxn00822; conditional)
2 GSH + H2S2O3 <=> H+ + Sulfite + Oxidized glutathione + H2S (rxn06060; conditional)
ATP + GSH + Spermine => ADP + Phosphate + H+ + Glutathionylspermine (rxn12042; conditional)
ATP + GSH + Glutathionylspermine => ADP + Phosphate + H+ + Bis(glutathionyl)spermine (rxn12043; conditional)
NADP + Bis(glutathionyl)spermine <=> NADPH + H+ + Bis(glutathionyl)spermine disulfide (rxn12046; conditional)
S-Adenosylmethioninamine + Cadaverine <=> H+ + 5-Methylthioadenosine + Aminopropylcadaverine (rxn12049; conditional)
ATP + GSH + Aminopropylcadaverine => ADP + Phosphate + H+ + Glutathionylaminopropylcadaverine (rxn12044; conditional)
ATP + GSH + Glutathionylaminopropylcadaverine => ADP + Phosphate + H+ + Homotrypanothione (rxn12045; conditional)
H2O + Homotrypanothione <=> GSH + Glutathionylaminopropylcadaverine (rxn12041; conditional)
2 H2O + ATP + 5-Oxoproline => ADP + Phosphate + L-Glutamate + H+ (rxn00186; conditional)
  requires: 5-oxoprolinase (EC 3.5.2.9) OR 5-oxoprolinase (EC 3.5.2.9), HyuB-like domain OR 5-oxoprolinase (EC 3.5.2.9), HyuA-like domain
H2O + Cys-Gly <=> Glycine + L-Cysteine (rxn00650; conditional)
  requires: Cytosol aminopeptidase PepA (EC 3.4.11.1) OR Aminopeptidase YpdF (MP-, MA-, MS-, AP-, NP- specific) OR Peptidase B (EC 3.4.11.23) OR clostridial aminopeptidase (EC 3.4.11.13) OR PepB aminopeptidase (EC 3.4.11.23) OR Aminopeptidase OR cytosol nonspecific dipeptidase (EC 3.4.13.18) OR Aminopeptidase PepA-related protein OR Aminopeptidase N
ATP + GSH + Spermidine => ADP + Phosphate + H+ + Glutathionylspermidine (rxn01403; conditional)
  requires: Glutathionylspermidine synthase (EC 6.3.1.8) / Glutathionylspermidine amidohydrolase (EC 3.5.1.78) OR Glutathionylspermidine synthase (EC 6.3.1.8)
H2O + Glutathionylspermidine <=> GSH + Spermidine (rxn01404; conditional)
  requires: Glutathionylspermidine synthase (EC 6.3.1.8) / Glutathionylspermidine amidohydrolase (EC 3.5.1.78) OR Glutathionylspermidine amidohydrolase (EC 3.5.1.78)
NADP + 2 gamma-Glutamylcysteine <=> NADPH + H+ + Bis-gamma-glutamylcystine (rxn01980; conditional)
gamma-Glutamylcysteine => L-Cysteine + 5-Oxoproline (rxn01981; conditional)
  requires: Gamma-glutamyl cyclotransferase (EC 2.3.2.4)
NADP + TSH <=> NADPH + H+ + TSST (rxn02705; conditional)
H2O + TSST + 2'-Deoxyribonucleoside diphosphate <=> TSH + Ribonucleoside diphosphate (rxn12054; conditional)
H2O + TSH <=> GSH + Glutathionylspermidine (rxn12040; conditional)
ATP + GSH + Glutathionylspermidine => ADP + Phosphate + H+ + TSH (rxn02706; conditional)
Dehydroascorbate + TSH <=> L-Ascorbate + TSST (rxn12048; gapfilling)
NADP + Homotrypanothione <=> NADPH + H+ + Homotrypanothione disulfide (rxn12047; conditional)